TGFBR1 (Homo sapiens): relations recorded in INOH
The pairs below are inferred automatically from reactions and complexes. Any citations are for those, not for the pair itself. Where INOH names a whole class, such as kinases, every member is listed, tested or not.

TGFBR1 changes the state of AKT1 [PMID 13678960, 15996891, 16303314]; AKT2 [PMID 13678960, 15996891, 16303314]; AKT3 [PMID 13678960, 15996891, 16303314].
TGFBR1 controls phosphorylation of AKT1 [PMID 15996891, 16303314]; AKT2 [PMID 15996891, 16303314]; AKT3 [PMID 15996891, 16303314].